Candidate Homo sapiens genes, from OCR of the figure and alias matching: CHUK, NFKB1, IKBKB, IRF6, NFKBIA, TNF, PIAS1, IKBKG

Caption: Regulation of PIAS1-mediated transcriptional repression by phosphorylation and sumoylation. (a) PIAS1 directly binds to chromatin and represses NF-κB-mediated transcription in response to inflammatory stimuli, which is regulated by ligand-induced Ser90 phosphorylation of PIAS1. The IKKα kinase is activated by inflammatory stimuli such as TNF and LPS, which then translocates into the nucleus where it interacts with PIAS1 and phosphorylates PIAS1 at Ser90. The IKKα-mediated PIAS1 phosphorylation is dependent on the SUMO E3 ligase activity of PIAS1, indicating that the possible sumoylation (represented as ‘Su?’) of PIAS1 and/or IKKα might be involved in this process. Phosphorylated PIAS1 disassociates from IKKα and then binds to the promoters of PIAS1-regulated genes for transcriptional repression. (b) PIAS1 also participates in PPARγ-mediated transrepression by acting as SUMO E3 ligase for PPARγ. In response to a PPARγ agonist, such as rosiglitazone (Ro), PPARγ is activated via PIAS1-mediated sumoylation and recruited to the NCoR–HDAC3 corepressor complex, preventing the degradation of the NCoR–HDAC3 complex by the ubiquitin–proteosome pathway and resulting in transrepression. Abbreviation: Ub, ubiquitylation.
Paper: Targeting the PIAS1 SUMO ligase pathway to control inflammation. Bin Liu, et al. Trends Pharmacol Sci. ;29(10):505-509. PMC2701905, F1
Pathway figure: Regulation of PIAS1-mediated transcriptional repression by phosphorylation and sumoylation
